MNXR171894: reaction in the MetaNetX namespace

Reaction: alpha-L-Fuc-(1->2)-beta-D-Gal-(1->3)-[alpha-L-Fuc-(1->4)]-D-GlcNAc + GDP + H(+) = GDP-beta-L-fucose + alpha-L-Fuc-(1->2)-beta-D-Gal-(1->3)-D-GlcNAc
Mass and charge balanced.
Compounds:
- alpha-L-Fuc-(1->2)-beta-D-Gal-(1->3)-[alpha-L-Fuc-(1->4)]-D-GlcNAc (MNXM1094717; chebi:59440), C26H45NO19, charge 0, SMILES CC(=O)N[C@H]1C(O)O[C@H](CO)[C@@H](O[C@@H]2O[C@@H](C)[C@@H](O)[C@@H](O)[C@@H]2O)[C@@H]1O[C@@H]1O[C@H](CO)[C@H](O)[C@H](O)[C@H]1O[C@@H]1O[C@@H](C)[C@@H](O)[C@@H](O)[C@@H]1O
- GDP (MNXM1103285; chebi:58189), C10H12N5O11P2, charge -3, SMILES NC1=NC2=C(N=CN2[C@@H]2O[C@H](COP(=O)([O-])OP(=O)([O-])[O-])[C@@H](O)[C@H]2O)C(=O)N1
- H(+) (MNXM1; mnx:PROTON), H, charge 1, SMILES [H+]
- GDP-beta-L-fucose (MNXM1364176; chebi:57273), C16H23N5O15P2, charge -2, SMILES C[C@@H]1O[C@H](OP(=O)([O-])OP(=O)([O-])OC[C@H]2O[C@@H](N3C=NC4=C3N=C(N)NC4=O)[C@H](O)[C@@H]2O)[C@@H](O)[C@H](O)[C@@H]1O
- alpha-L-Fuc-(1->2)-beta-D-Gal-(1->3)-D-GlcNAc (MNXM41395; chebi:62259), C20H35NO15, charge 0, SMILES CC(=O)N[C@H]1C(O)O[C@H](CO)[C@@H](O)[C@@H]1O[C@@H]1O[C@H](CO)[C@H](O)[C@H](O)[C@H]1O[C@@H]1O[C@@H](C)[C@@H](O)[C@@H](O)[C@@H]1O

The same reaction in each source database:
- Rhea 62896: alpha-L-Fuc-(1->2)-beta-D-Gal-(1->3)-D-GlcNAc + GDP-beta-L-fucose = alpha-L-Fuc-(1->2)-beta-D-Gal-(1->3)-[alpha-L-Fuc-(1->4)]-D-GlcNAc + GDP + H(+)
